zinc finger CW-type PWWP domain protein 1
KEGG ortholog K24688
Symbol: ZCWPW1

## Functional classification
  KEGG Orthology (KO) > Brite Hierarchies > Protein families: genetic information processing > Chromosome and associated proteins
  KEGG Orthology (KO) > Brite Hierarchies > Protein families: genetic information processing > DNA repair and recombination proteins
  Chromosome and associated proteins > Eukaryotic type > Histone modification proteins > Other histone modification proteins
  DNA repair and recombination proteins > Eukaryotic type > DSBR (double strand breaks repair) > Other DSBR factors > Others

## Genes in model organisms
  Homo sapiens (human): ZCWPW1
  Mus musculus (house mouse): Zcwpw1
  Rattus norvegicus (rat): Zcwpw1

## Cross-references
  GO: 0035064

## References
  Wells D et al. ZCWPW1 is recruited to recombination hotspots by PRDM9 and is essential for meiotic double strand break repair. Elife 9:e53392 (2020) doi:10.7554/eLife.53392
